Organism: Brucella canis (strain ATCC 23365 / NCTC 10854 / RM-666)

Sub-pathway: NH(3) and pyruvate from D-alanine
Step 1 of 1: D-amino acid dehydrogenase, gene dadA (BCAN_B0943), UniProt A9MCK4, EC 1.4.99.-
  a D-alpha-amino acid + A + H2O = a 2-oxocarboxylate + AH2 + NH4(+) [RHEA:18125]
  Cofactors: FAD
  Function: Oxidative deamination of D-amino acids.

Pathway: D-alanine degradation (amino-acid degradation) in Brucella canis (strain ATCC 23365 / NCTC 10854 / RM-666).
